microRNA: hsa-miR-185-3p
Species: Mus musculus
Database: miRTarBase
Content: experimentally tested microRNA to target interactions; genes are those of the organism named

Weak evidence from HITS-CLIP聽, PMID 24038734 (2):
- Cers1 (ceramide synthase 1)
- Map1b (microtubule-associated protein 1B)
